Activate, leukocyte leads to Activated, gastric ulcer formation
Key event relationship 1476, AOP-Wiki
Upstream event: Activate, leukocyte
Downstream event: Activated, gastric ulcer formation

Part of:
- Gastric ulcer formation (AOP 217)